Curated chemical-gene interactions, Comparative Toxicogenomics Database
Organism: Plutella xylostella

Interactions in context:
- RDL gene mutant form results in decreased susceptibility to the compound (PMID 16813330)

Compound: Endosulfan (MeSH D004726)
